Compound: (7Z,10Z,13Z,16Z)-Docosatetraenoyl-CoA
KEGG compound C16170

## Properties
Formula: C43H70N7O17P3S
Exact mass: 1081.3762
Mol weight: 1082.04

## Reactions
(7Z,10Z,13Z,16Z)-Docosatetraenoyl-CoA + H2O <=> CoA + Adrenic acid (R08191, EC 3.1.2.-)

## Pathways
Biosynthesis of unsaturated fatty acids (map01040)
Fatty acid metabolism (map01212)
Ferroptosis (map04216)

## Classification
Lipids > FA  Fatty acyls > FA07 Fatty esters > FA0705 Fatty acyl CoAs

## Cross-references
PubChem: 47205480
NIKKAJI: J2.798.502E
